Lipopolysaccharide biosynthesis in Tolumonas auensis (strain DSM 9187 / NBRC 110442 / TA 4)

Class: Bacterial outer membrane biogenesis

Member: 3-deoxy-manno-octulosonate cytidylyltransferase, gene kdsB (Tola_2232), UniProt C4L8W0, EC 2.7.7.38
  3-deoxy-alpha-D-manno-oct-2-ulosonate + CTP = CMP-3-deoxy-beta-D-manno-octulosonate + diphosphate [RHEA:23448]
  Location: Cytoplasm
  Evidence for the pathway: by sequence model
